Trinexapac-ethyl: biotransformation pathway (enviPath, EAWAG-SOIL)

In four aerobic soil biodegradation studies with trinexapac-ethyl, the presence of the degradation product trinexapac-acid was confirmed. In Study c, maximum formation rate was 96 and 98% of AR, Mineralisation measured as volatile CO2 and bound residues were maximally 56% and 20% after 90 and 59 days for [14C-ring]-trinexapac-ethyl, and 49% and 13% for [14C-carbonyl]-trinexapac-ethyl. In Study d, performed with 1,2,6-14C-trinexapac-ethyl, trinexapac-acid was found in 93% of AR.

Transformation steps:
1. CCOC(=O)C1CC(=O)/C(=C(\C2CC2)/O)/C(=O)C1 => Trinexapac-acid (C1CC1/C(=C/2\C(=O)CC(CC2=O)C(=O)O)/O); rule bt0024-2218 SMIRKS [#6:2]-[#8:1]-[#6:6](-[#1,#6:3])=[O:7]>>[H][#8]-[#6:2].[#8-:1]-[#6:6](-[#1,#6:3])=[O:7]
2. Trinexapac-acid (C1CC1/C(=C/2\C(=O)CC(CC2=O)C(=O)O)/O) => CO2 (C(=O)=O)